Pathway figure: Ingenuity Pathway Analysis showing the top molecular network in HSPC-derived myeloid cells collected at 6 months after exposure of mice to 0.25 Gy of 48Ti ions
Paper: Proteomic Profiling of Hematopoietic Stem/Progenitor Cells after a Whole Body Exposure of CBA/CaJ Mice to Titanium (48Ti) Ions. Kanokporn Noy Rithidech, et al. Proteomes. 2015 Sep;3(3):132-158. PMC5217378, F6
Automatic matches of the figure's words to Homo sapiens gene names (unchecked): LAD1, NRG4, PDE4C, DUSP7, TNFSF11, EPGN, KRT75, DUSP22, DUSP8, SUPT20H, KRT34, PPT2, GRB2, RB1, GBP5, GMPS, INS, EIF4E, AGPS, VAMP5, EIF4EBP3, GPR37L1
Automatic matches of the figure's words to Mus musculus gene names (unchecked): Lad1, Nrg4, Phxr4, Pde4c, Dusp7, Tnfsf11, Epgn, Krt75, Dusp22, Dusp8, Krt34, Ppt2, Grb2, Rb1, Gbp5, Gmps, Eif4e, Agps, Vamp5, Eif4ebp3, Gpr37l1

Caption: Ingenuity Pathway Analysis showing the top molecular network in HSPC-derived myeloid cells collected at 6 months after exposure of mice to 0.25 Gy of 48Ti ions. This network is involved cell death and survival, cell cycle, and connective tissue development/function. It is constructed with 35 proteins: AGPS (Alkylglycerone phosphate synthase), CAMK2N2 (Calcium/Calmodulin-Dependent Protein Kinase II Inhibitor 2), catalase (Catalase), DUSP7 (dual specificity phosphatase 7), DUSP8 (dual specificity phosphatase 8), DUSP22 (dual specificity phosphatase 22), ECHS1 (Enoyl CoA hydratase, short chain, 1, mitochondrial), EIF4E (Eukaryotic translation initiation factor 4E), EIF4EBP3 (Eukaryotic Translation Initiation Factor 4E Binding Protein 3), EPGN (Epithelial Mitogen Homologue), GBA (Glucosidase, beta, acid), GBP5 (Guanine Nucleotide-Binding Protein 5), GMPS (Guanine monphosphate synthase), GPR37L1 (G Protein-Coupled Receptor 37 Like 1), GRB2 (Growth factor receptor-bound protein 2), Ige (Immunoglobulin E), Ins1 (Insulin 1), KRT34, KRT75 (keratin 75), MAPK or Mapk (Mitogen-activated protein kinase), p38 MAPK (p38 MAPK-activated protein kinases), MAPK1 (mitogen-activated protein kinase 1), PDE4C (Phosphodiesterase 4C, cAMP-specific), Phxr4 (Per-hexamer repeat gene 4), PPT2 (Palmitoyl-Protein Thioesterase 2), RB1 (retinoblastoma 1), Sos (Son of Sevenless-encoding guanine nucleotide exchange factors, ST5 (Suppression of tumorigenicity 5), SUPT20H (Transcription factor SPT20 homolog), TNFSF11 (Tumor Necrosis Factor (Ligand) Superfamily, Member 11), and VAMP5 (vesicle-associated membrane protein 5). Among these proteins, there are only 11 focus proteins (those in bold and shown in the filled IPA symbols in the Figure). Ten out of 11 focus proteins are down-regulated (shown blue IPA symbols). Only one focus protein is up-regulated (shown in red IPA symbols).
